Glucose-6-phosphate 1-dehydrogenase (ZWF1, YNL241C, UniProt P11412); also called G6PD

Organism: Saccharomyces cerevisiae S288C
EC: 1.1.1.49
General function: Involved in glucose-6-phosphate dehydrogenase activity
Specific function: D-glucose 6-phosphate + NADP(+) = D-glucono- 1,5-lactone 6-phosphate + NADPH

Pathways
Glutathione metabolism (PW002395); Glutathione metabolism (ec00480); Pentose phosphate pathway (ec00030)

Reactions
aldehydo-D-glucose 6-phosphate + NADP => NADPH + hydron + 6-Phosphonoglucono-D-lactone

Metabolites
6-Phosphonoglucono-D-lactone; NADPH; NADP; aldehydo-D-glucose 6-phosphate; hydron; Glucose 6-phosphate

Gene Ontology
Function: binding; nucleotide binding; oxidoreductase activity; oxidoreductase activity, acting on CH-OH group of donors; oxidoreductase activity, acting on the CH-OH group of donors, NAD or NADP as acceptor; NADP or NADPH binding; glucose-6-phosphate dehydrogenase activity; catalytic activity
Process: metabolic process; oxidation reduction; small molecule metabolic process; alcohol metabolic process; monosaccharide metabolic process; hexose metabolic process; glucose metabolic process

References
PMID 2269430, PMID 2001672, PMID 8896273, PMID 9169873, PMID 2040308, PMID 3922403, PMID 2387402, PMID 14562106, PMID 17330950